Reaction: (7Z,10Z,13Z,16Z,19Z)-docosapentaenoyl-CoA (MNXM1104511) + cholesterol (MNXM726122) = cholesteryl (7Z,10Z,13Z,16Z,19Z)-docosapentaenoate (MNXM35584) + CoA (MNXM727276)
Mass and charge balanced.
Compounds:
- (7Z,10Z,13Z,16Z,19Z)-docosapentaenoyl-CoA (MNXM1104511; chebi:73870), C43H64N7O17P3S, charge -4, SMILES CC/C=C\C/C=C\C/C=C\C/C=C\C/C=C\CCCCCC(=O)SCCNC(=O)CCNC(=O)[C@H](O)C(C)(C)COP(=O)([O-])OP(=O)([O-])OC[C@H]1O[C@@H](N2C=NC3=C2N=CN=C3N)[C@H](O)[C@@H]1OP(=O)([O-])[O-]
- cholesterol (MNXM726122; chebi:16113), C27H46O, charge 0, SMILES CC(C)CCC[C@@H](C)[C@H]1CC[C@H]2[C@@H]3CC=C4C[C@@H](O)CC[C@]4(C)[C@H]3CC[C@]12C
- cholesteryl (7Z,10Z,13Z,16Z,19Z)-docosapentaenoate (MNXM35584; chebi:73910), C49H78O2, charge 0, SMILES CC/C=C\C/C=C\C/C=C\C/C=C\C/C=C\CCCCCC(=O)O[C@H]1CC[C@@]2(C)C(=CC[C@H]3[C@@H]4CC[C@H]([C@H](C)CCCC(C)C)[C@@]4(C)CC[C@@H]32)C1
- CoA (MNXM727276; chebi:57287), C21H32N7O16P3S, charge -4, SMILES CC(C)(COP(=O)([O-])OP(=O)([O-])OC[C@H]1O[C@@H](N2C=NC3=C2N=CN=C3N)[C@H](O)[C@@H]1OP(=O)([O-])[O-])[C@@H](O)C(=O)NCCC(=O)NCCS

The same reaction in each source database:
- BiGG: Coenzyme A + Cholest-5-En-3Beta-Yl (7Z,10Z,13Z,16Z,19Z-Docosapentaenoate) = Chsterol c + Clupanodonyl CoA
- VMH: cholesterol + clupanodonyl CoA => Coenzyme A + Cholest-5-En-3Beta-Yl (7Z,10Z,13Z,16Z,19Z-Docosapentaenoate)

Names: Acyl Coenzyme A:Cholesterol O-Acyltransferase

Source identifiers: BiGG HMR_3665, VMH HMR_3665
MetaNetX MNXR158753
